EC 2.6.1.39: 2-aminoadipate transaminase (BRENDA) (part 2 of 2)
Reaction: L-2-aminoadipate + 2-oxoglutarate = 2-oxoadipate + L-glutamate

Karsten, W.E.; Reyes, Z.L.; Bobyk, K.D.; Cook, P.F.; Chooback, L. Mechanism of the aromatic aminotransferase encoded by the Aro8 gene from Saccharomyces cerevisiae (2011), Arch. Biochem. Biophys., 516, 67-74.
Organisms: Saccharomyces cerevisiae
Substrates and products: 2-oxoglutarate + L-2-aminoadipate <=> 2-oxoadipate + L-glutamate; 2-oxoglutarate + L-tyrosine <=> L-glutamate + 4-hydroxyphenylpyruvate; L-2-aminoadipate + 4-hydroxyphenylpyruvate -> 2-oxoadipate + L-tyrosine; L-glutamate + 4-hydroxyphenylpyruvate <=> 2-oxoglutarate + L-tyrosine; L-phenylalanine + 2-oxoglutarate -> phenylpyruvate + L-glutamate
Cofactors: pyridoxal 5'-phosphate
KM: 0.12 mM for 2-oxoadipate (pH 7.0, temperature not specified in the publication); 0.5 mM for L-tyrosine (pH 7.0, temperature not specified in the publication); 1 mM for L-phenylalanine (pH 7.0, temperature not specified in the publication); 3.6 mM for 2-oxoglutarate (pH 7.0, temperature not specified in the publication); 8.8 mM for L-2-aminoadipate (pH 7.0, temperature not specified in the publication); 26 mM for L-glutamate (pH 7.0, temperature not specified in the publication)
kcat: 8.3 s-1 for L-phenylalanine (pH 7.0, temperature not specified in the publication); 12.3 s-1 for L-tyrosine (pH 7.0, temperature not specified in the publication); 12.8 s-1 for L-glutamate (pH 7.0, temperature not specified in the publication); 18.4 s-1 for L-2-aminoadipate (pH 7.0, temperature not specified in the publication)
Subunits: homodimer (2 * 56168)
Molecular weight: 56168 Da (2 * 56168)
pH range: 6.5-9.6 (The V/Et and V/Kalpha-ketoadipateEt pH profiles are pH independent from pH 6.5 to 9.6, while the V/KL-tyrosine pH-rate profile decreases below a single pKa of 7.0 ± 0.1)
Cloning: His-tagged protein expressed in Escherichia coli BL21-Codon-Plus(DE3)-RIL
Purification: immobilized metal ion affinity chromatography (Ni2+)
Names used: alpha-aminoadipate aminotransferase (gene aro8)

Han, Q.; Cai, T.; Tagle, D.; Li, J. Thermal stability, pH dependence and inhibition of four murine kynurenine aminotransferases (2010), BMC Biochem., 11, 0019.
Organisms: Mus musculus
Protein: Aadat (Q9WVM8)
Source tissue: brain
pH optimum: 7-8
Temperature optimum: 59 °C
Thermal stability: midpoint temperature of protein melting 65.9°C, calculated half life time value at 65°C 27.4 min
Storage: freezing and thawing do not alter the activity
Cloning: tagged protein (consisting of a intein and a chitin binding domain) expressed in Escherichia coli
Purification: chitin affinity chromatography, cleavage of tag domain, ion exchange chromatography (DEAE-Sepharose and Mono-Q), gel filtration
Names used: aminoadipate aminotransferase; kynurenine aminotransferase II (EC 2.6.1.7)

Rzad, K.; Gabriel, I. Characterization of two aminotransferases from Candida albicans (2015), Acta Biochim. Pol., 62, 903-912.
Organisms: Candida albicans, Candida albicans ATCC MYA-2876
Protein: ARO8 (A0A1D8PG20) [Candida albicans, Candida albicans ATCC MYA-2876]
Substrates and products: 2-oxoadipate + L-glutamate <=> L-2-aminoadipate + 2-oxoglutarate [Candida albicans]; L-2-aminoadipate + 2-oxoglutarate <=> 2-oxoadipate + L-glutamate [Candida albicans]; enzyme displays aromatic and alpha-aminoadipate aminotransferase activity, ECs 2.4.1.39 and 2.4.1.57 [Candida albicans]
KM: 0.02 mM for L-2-aminoadipate (pH 7.0, 22°C) [Candida albicans]; 0.1 mM for 2-oxoadipate (pH 7.0, 22°C) [Candida albicans]
Subunits: monomer (1 * 55000, SDS-PAGE, 1 * 56400, calculated) [Candida albicans]
Molecular weight: 55000 Da [Candida albicans]; 56400 Da [Candida albicans]; 69500 Da (PAGE) [Candida albicans]; 73500 Da (gel filtration) [Candida albicans]
pH optimum: 8 [Candida albicans]
Cloning: expression in Escherichia coli [Candida albicans]
Names used: Aro8 [Candida albicans]

Bulfer, S.L.; Brunzelle, J.S.; Trievel, R.C. Crystal structure of Saccharomyces cerevisiae Aro8, a putative alpha-aminoadipate aminotransferase (2013), Protein Sci., 22, 1417-1424.
Organisms: Saccharomyces cerevisiae
Protein: ARO8 (P53090)
Crystal structure: to 1.91 A resolution, and comparison to alpha-aminoadipate aminotransferase LysN from Thermus thermophilus and human kynurenine aminotransferase II. The active site reveals asymmetric cofactor binding with lysine-pyridoxal-5-phosphate bound within the active site of one subunit in the Aro8 homodimer and pyridoxamine phosphate and a HEPES molecule bound to the other subunit. The HEPES buffer molecule binds within the substrate-binding site of Aro8
Names used: Aro8